Organism: Methylibium petroleiphilum (strain ATCC BAA-1232 / LMG 22953 / PM1)

Sub-pathway: 1-deoxy-D-xylulose 5-phosphate from D-glyceraldehyde 3-phosphate and pyruvate
Step 1 of 1: 1-deoxy-D-xylulose-5-phosphate synthase, gene dxs (Mpe_A2631), UniProt A2SJ46, EC 2.2.1.7
  D-glyceraldehyde 3-phosphate + pyruvate + H(+) = 1-deoxy-D-xylulose 5-phosphate + CO2 [RHEA:12605]
  Cofactors: Mg(2+), thiamine diphosphate
  Evidence for the pathway: by sequence model

Pathway: 1-deoxy-D-xylulose 5-phosphate biosynthesis (metabolic intermediate biosynthesis) in Methylibium petroleiphilum (strain ATCC BAA-1232 / LMG 22953 / PM1).
